Text mining of the figure suggests these Homo sapiens genes: BMP3, BMP4, BMP6, BMP5, BMP7, BMP8A, NOG, CHRD, FST, SOSTDC1, GREM1, XIAP, SMAD5, SMAD1, SMAD6, TAB1, SMAD4, CAMK4, RUNX2, JUN, TLX2, SMAD7, NKX2-5, PITX2

Caption: BMP signaling pathway overlapped with the results of the comparison BAVc vs. TAVn. The upstream and downstream effects were predicted with the tool Molecule Activity Predictor (MAP) in IPA. Orange, predicted activation; blue, predicted inhibition. Genes with a blue border were significantly differentially expressed (FC ≥ 2.0 and q value < 0.05). Red, upregulated gene; green, downregulated gene.
Paper: RNA expression profile of calcified bicuspid, tricuspid, and normal human aortic valves by RNA sequencing. Sandra Guauque-Olarte, et al. Physiol Genomics. 2016 Oct 1;48(10):749-761. PMC6195654, F11
Pathway figure: BMP signaling pathway overlapped with the results of the comparison BAVc vs
